Floxuridine (cpd08545) in ModelSEED biochemistry

formula C9H11FN2O5, charge 0, mass 246.0; SMILES O=c1[nH]c(=O)n([C@H]2C[C@H](O)[C@@H](CO)O2)cc1F; InChIKey ODKNJVUHOIMIIZ-RRKCRQDMSA-N

Synonyms: 5-Fluorodeoxyuridine; 5-fluoro-2'-deoxyuridine

KEGG C11736; MetaCyc CPD-22691

Formed in:
- deoxyribose-1-phosphate + 5-FU <=> Phosphate + Floxuridine (rxn11758, EC 2.4.2.4)
Consumed in:
- ATP + Floxuridine <=> ADP + H+ + 5-Fluorodeoxyuridine monophosphate (rxn11761, EC 2.7.1.21)